2-methoxy-6-polyprenyl-1,4-benzoquinol methylase
Rhea reaction RHEA:27774

Enzyme classification: EC 2.1.1.201, 2-methoxy-6-polyprenyl-1,4-benzoquinol methylase
Equation: 2-methoxy-6-(all-trans-octaprenyl)benzene-1,4-diol + S-adenosyl-L-methionine = 5-methoxy-2-methyl-3-(all-trans-octaprenyl)benzene-1,4-diol + S-adenosyl-L-homocysteine + H(+)
Left side:
- 2-methoxy-6-(all-trans-octaprenyl)benzene-1,4-diol [6-methoxy-2-octaprenylhydroquinone]: CHEBI:60655; formula C47H72O3, charge 0; SMILES COc1cc(O)cc(C/C=C(\C)CC/C=C(\C)CC/C=C(\C)CC/C=C(\C)CC/C=C(\C)CC/C=C(\C)CC/C=C(\C)CCC=C(C)C)c1O
- S-adenosyl-L-methionine [S-adenosyl-L-methionine zwitterion]: CHEBI:59789; formula C15H23N6O5S, charge 1; SMILES C[S+](CC[C@H]([NH3+])C(=O)[O-])C[C@H]1O[C@@H](n2cnc3c(N)ncnc32)[C@H](O)[C@@H]1O
Right side:
- 5-methoxy-2-methyl-3-(all-trans-octaprenyl)benzene-1,4-diol [5-methoxy-2-methyl-3-octaprenylhydroquinone]: CHEBI:60656; formula C48H74O3, charge 0; SMILES COc1cc(O)c(C)c(C/C=C(\C)CC/C=C(\C)CC/C=C(\C)CC/C=C(\C)CC/C=C(\C)CC/C=C(\C)CC/C=C(\C)CCC=C(C)C)c1O
- S-adenosyl-L-homocysteine [S-adenosyl-L-homocysteine zwitterion]: CHEBI:57856; formula C14H20N6O5S, charge 0; SMILES Nc1ncnc2c1ncn2[C@@H]1O[C@H](CSCC[C@H]([NH3+])C(=O)[O-])[C@@H](O)[C@H]1O
- H(+) [hydron]: CHEBI:15378; formula H, charge 1; SMILES [H+]
Reaction SMILES (left to right): COC1=CC(O)=CC(C/C=C(\C)CC/C=C(\C)CC/C=C(\C)CC/C=C(\C)CC/C=C(\C)CC/C=C(\C)CC/C=C(\C)CCC=C(C)C)=C1O.C[S+](CC[C@H]([NH3+])C(=O)[O-])C[C@H]1O[C@@H](N2C=NC3=C2N=CN=C3N)[C@H](O)[C@@H]1O>>COC1=CC(O)=C(C)C(C/C=C(\C)CC/C=C(\C)CC/C=C(\C)CC/C=C(\C)CC/C=C(\C)CC/C=C(\C)CC/C=C(\C)CCC=C(C)C)=C1O.NC1=NC=NC2=C1N=CN2[C@@H]1O[C@H](CSCC[C@H]([NH3+])C(=O)[O-])[C@@H](O)[C@H]1O.[H+]
Status: approved, chemically balanced.
Gene Ontology function: GO:0008425 2-methoxy-6-polyprenyl-1,4-benzoquinol methyltransferase activity
Cross-references: EcoCyc 2-OCTAPRENYL-METHOXY-BENZOQ-METH-RXN; MetaCyc 2-OCTAPRENYL-METHOXY-BENZOQ-METH-RXN
Specific form of: a 2-methoxy-6-(all-trans-polyprenyl)benzene-1,4-diol + S-adenosyl-L-methionine = a 5-methoxy-2-methyl-3-(all-trans-polyprenyl)benzene-1,4-diol + S-adenosyl-L-homocysteine + H(+) (RHEA:28286)

Literature: PMID:10960098
